A compound

[Properties]
Formula: C6H12O6
Exact mass: 180.0634
Mol weight: 180.16

[Reactions]
G00013 + 2 H2O <=> G00014 + 2 this compound (R05984, EC 3.2.1.114)
beta-1,2-Mannotriose + H2O <=> beta-1,2-Mannobiose + this compound (R11544, EC 3.2.1.197)

The compound described above: alpha-D-Mannose
KEGG compound C00936
Also called: alpha-D-Mannopyranose

[Comment]
D-Mannose
beta-D-Mannose

[Cross-references]
CAS: 3458-28-4
PubChem: 4188
ChEBI: 28729
PDB-CCD: MAN[PDBj]
J-GLOBAL: J82.111J
